Type: small molecule
Organism: Homo sapiens

Targets:
1. [this small molecule] up-regulates Protein_glycosylation (phenotype) (indirect). PMID 21384228

Regulator: dolichyl beta-D-mannosyl phosphate
Identifier: CHEBI:17624